Tmed10 (MGI:MGI:1915831)
Organism: Mus musculus
Type: Gene Ontology causal activity model

Annotated activities:
- Tmed10 acts causally upstream of or within obsolete negative regulation of aspartic-type endopeptidase activity involved in amyloid precursor protein catabolic process [PMID 16641999]
Other statements:
- Tmed10 (part of gamma-secretase complex) [PMID 16641999]